Glycerophospholipid metabolism in Xanthomonas campestris pv. campestris (strain B100)

Class: Membrane lipid metabolism

Member: Glycerol-3-phosphate dehydrogenase [NAD(P)+], gene gpsA (xcc-b100_0225), UniProt B0RLW9, EC 1.1.1.94
  dihydroxyacetone phosphate + NADH + H(+) => sn-glycerol 3-phosphate + NAD(+) [RHEA:11092]
  dihydroxyacetone phosphate + NADPH + H(+) => sn-glycerol 3-phosphate + NADP(+) [RHEA:11096]
  Location: Cytoplasm
  Function: Catalyzes the reduction of the glycolytic intermediate dihydroxyacetone phosphate (DHAP) to sn-glycerol 3-phosphate (G3P), the key precursor for phospholipid synthesis.
  Evidence for the pathway: by sequence model
